Koduru2022 - Leuconostoc mesenteroides subsp. mesenteroides ATCC 8293 (BioModels MODEL2311240001): Benzoate degradation
Organism: Leuconostoc mesenteroides subsp. mesenteroides ATCC 8293
3 reactions and 2 genes.

- 3-carboxy-cis,cis-muconate + H+ <=> 4-Carboxymuconolactone in the cytoplasm. 3-carboxy-cis,cis-muconate cycloisomerase (EC 5.5.1.2), encoded by purB.
- 4-Carboxymuconolactone + H+ => 5-Oxo-4,5-dihydrofuran-2-acetate + CO2 in the cytoplasm. 4-carboxymuconolactone decarboxylase (EC 4.1.1.44), encoded by LEUM_RS05295.
- 2-Carboxy-2,5-dihydro-5-oxofuran-2-acetate => 5-Oxo-4,5-dihydrofuran-2-acetate + CO2 + H+ in the cytoplasm. 4-carboxymuconolactone decarboxylase (EC 4.1.1.44), encoded by LEUM_RS05295.

Genes: LEUM_RS05295, purB